# USP13
Organism: Homo sapiens
Modification: deubiquitination
Protein name: Ubiquitin carboxyl-terminal hydrolase 13

Substrates and sites (the sources may list a subunit or partner of the modifying enzyme):
- UBL4A: Lys48 [SIGNOR; PMID 24424410]